# Monensin
KEGG compound C06693
Also called: Monensin A

Properties:
* Formula: C36H62O11
* Exact mass: 670.4292
* Mol weight: 670.87
* Sequence: 0 Man  1 Mte  2 Mtd  3 Mae  4 Mtd  5 Ete  6 Mad  7 Mte  8 Man 9 Mak  10 Mtk  11 Mtk  12 Mtn
* Type: PK
* Organism: Actinomycetes; Streptomyces cinnamonensis
* Gene: 0-1 monAI [UP:Q846X6]; 2 monAII [UP:Q846X5]; 3-4 monAIII [UP:Q846X4]; 5-6 molAIV [UP:Q846X3]; 7-8 monAV [UP:Q846X2]; 9 monAVI [UP:Q846X1]; 10 monAVII [UP:Q846W5]; 11-12 monAVIII [UP:Q846W6]

Classification:
* Compounds with biological roles > Antibiotics > Polyketides and nonribosomal peptides > Other polyketides
* Lipids > PK  Polyketides > PK09 Polyether antibiotics

Comment:
* Same as: D08228

Cross-references:
* CAS: 17090-79-8
* PubChem: 8918
* LIPIDMAPS: LMPK09000001
* NIKKAJI: J39.488B
